Purine metabolism in Rothia mucilaginosa ATCC 25296
Subsystem of iRM23NL: Genome-scale metabolic model of Rothia mucilaginosa DSM20746 (BioModels MODEL2310240001), a genome-scale metabolic model of Rothia mucilaginosa ATCC 25296. It holds 35 reactions and 19 genes.

1. Adenylate kinase, EC 2.7.4.3
   AMP + ATP <=> 2 ADP  (cytosol)
   Genes: ROTMU0001_RS04705

2. Adenine phosphoribosyltransferase, EC 2.4.2.7, 2.4.2.8
   Adenine + 5-Phospho-alpha-D-ribose 1-diphosphate => AMP + Diphosphate  (cytosol)
   Genes: ROTMU0001_RS02035

3. Ap4A hydrolase, EC 3.6.1.41
   P1,P4-Bis(5'-adenosyl) tetraphosphate + H2O => 2 ADP + 2 H+  (cytosol)

4. Deoxyadenylate kinase, EC 2.7.4.11, 2.7.4.13, 2.7.4.3
   ATP + DAMP <=> ADP + DADP  (cytosol)
   Genes: ROTMU0001_RS04705

5. Glutamine phosphoribosyldiphosphate amidotransferase, EC 2.4.2.14
   L-Glutamine + H2O + 5-Phospho-alpha-D-ribose 1-diphosphate => L-Glutamate + Diphosphate + 5-Phospho-beta-D-ribosylamine  (cytosol)
   Genes: purF

6. Phosphoribosylglycinamide synthase, EC 6.3.4.13
   ATP + Glycine + 5-Phospho-beta-D-ribosylamine => ADP + N1-(5-Phospho-D-ribosyl)glycinamide + H+ + Phosphate  (cytosol)
   Genes: purD

7. Phosphoribosylglycinamide formyltransferase, EC 2.1.2.2
   10-Formyltetrahydrofolate + N1-(5-Phospho-D-ribosyl)glycinamide => N2-Formyl-N1-(5-phospho-D-ribosyl)glycinamide + H+ + 5,6,7,8-Tetrahydrofolate  (cytosol)
   Genes: WP_005508977.1

8. ATP:GTP 3'-diphosphotransferase, EC 2.7.6.5
   ATP + GTP => AMP + Guanosine 3'-diphosphate 5'-triphosphate + H+  (cytosol)

9. Guanine phosphoribosyltransferase, EC 2.4.2.22, 2.4.2.7, 2.4.2.8
   Guanine + 5-Phospho-alpha-D-ribose 1-diphosphate => GMP + Diphosphate  (cytosol)
   Genes: ROTMU0001_RS02035

10. GMP reductase, EC 1.7.1.7
   GMP + 2 H+ + NADPH => IMP + NADP+ + Ammonium  (cytosol)

11. Adenylosuccinate synthase, EC 6.3.4.4
   L-Aspartate + GTP + IMP => N6-(1,2-Dicarboxyethyl)-AMP + GDP + 2 H+ + Phosphate  (cytosol)
   Genes: ROTMU0001_RS08290

12. Adenylsuccinate lyase, EC 4.3.2.2
   N6-(1,2-Dicarboxyethyl)-AMP => AMP + Fumarate  (cytosol)
   Genes: purB

13. IMP cyclohydrolase, EC 2.1.2.3, 3.5.4.10
   H2O + IMP <=> 5-Formamido-1-(5-phospho-D-ribosyl)imidazole-4-carboxamide  (cytosol)

14. IMP dehydrogenase, EC 1.1.1.205
   H2O + IMP + NAD+ <=> H+ + NADH + Xanthosine 5'-phosphate  (cytosol)
   Genes: guaB

15. GMP synthase, EC 6.3.5.2
   ATP + Ammonium + Xanthosine 5'-phosphate <=> AMP + GMP + 2 H+ + Diphosphate  (cytosol)
   Genes: guaA

16. Nucleoside-triphosphatase (ITP), EC 3.6.1.5, 3.6.1.-
   H2O + ITP => H+ + IDP + Phosphate  (cytosol)
   Genes: rsgA or rsgA

17. Nucleoside-triphosphatase (GTP), EC 3.6.1.15, 3.6.1.5, 3.6.5.1, 3.6.5.2, 3.6.5.3, 3.6.5.4, 3.6.5.5, 3.6.5.6
   GTP + H2O => GDP + H+ + Phosphate  (cytosol)
   Genes: rsgA or rsgA

18. Nucleoside triphosphate pyrophosphorylase (ditp), EC 3.6.1.-, 3.6.1.66
   DITP(4-) + H2O => DIMP C10H12N4O7P + H+ + Diphosphate  (cytosol)
   Genes: ROTMU0001_RS01870

19. Nucleoside triphosphate pyrophosphorylase (xtp), EC 3.6.1.-, 3.6.1.66
   H2O + XTP => H+ + Diphosphate + Xanthosine 5'-phosphate  (cytosol)
   Genes: ROTMU0001_RS01870

20. Nucleoside triphosphate pyrophosphorylase (gtp), EC 3.6.1.-, 3.6.1.8, 3.6.1.9
   GTP + H2O => GMP + H+ + Diphosphate  (cytosol)
   Genes: ROTMU0001_RS05135 or ROTMU0001_RS07190

21. Nucleoside triphosphate pyrophosphorylase (atp), EC 3.6.1.8, 3.6.1.9
   ATP + H2O => AMP + H+ + Diphosphate  (cytosol)
   Genes: ROTMU0001_RS07190

22. Nucleoside triphosphate pyrophosphorylase (itp), EC 3.6.1.-, 3.6.1.8, 3.6.1.9
   H2O + ITP => H+ + IMP + Diphosphate  (cytosol)
   Genes: ROTMU0001_RS01870

23. Guanosine-3',5'-bis(diphosphate) 3'-diphosphatase, EC 3.1.7.2
   H2O + Guanosine 3',5'-bis(diphosphate) => GDP + Diphosphate  (cytosol)
   Genes: ROTMU0001_RS07190

24. Phosphoribosylaminoimidazolesuccinocarboxamide synthase, EC 6.3.2.6
   5-amino-1-(5-phospho-D-ribosyl)imidazole-4-carboxylate + L-Aspartate + ATP => (S)-2-[5-Amino-1-(5-phospho-D-ribosyl)imidazole-4-carboxamido]succinate + ADP + H+ + Phosphate  (cytosol)
   Genes: ROTMU0001_RS03855

25. Adenylosuccinate lyase, EC 4.3.2.2
   (S)-2-[5-Amino-1-(5-phospho-D-ribosyl)imidazole-4-carboxamido]succinate => 5-Amino-1-(5-Phospho-D-ribosyl)imidazole-4-carboxamide + Fumarate  (cytosol)
   Genes: purB

26. Phosphoribosylaminoimidazolecarboxamide formyltransferase, EC 2.1.2.3
   10-Formyltetrahydrofolate + 5-Amino-1-(5-Phospho-D-ribosyl)imidazole-4-carboxamide => 5-Formamido-1-(5-phospho-D-ribosyl)imidazole-4-carboxamide + 5,6,7,8-Tetrahydrofolate  (cytosol)
   Genes: purH

27. Purine-nucleoside phosphorylase (Deoxyinosine), EC 2.4.2.1, 2.4.2.4
   Deoxyinosine + Phosphate <=> 2-Deoxy-D-ribose 1-phosphate + Hypoxanthine  (cytosol)

28. Ribonucleoside-diphosphate reductase (ADP), EC 1.17.4.1
   ADP + Reduced thioredoxin => DADP + H2O + Oxidized thioredoxin  (cytosol)
   Genes: trxA or ROTMU0001_RS04265 or nrdI

29. Ribonucleoside-diphosphate reductase (GDP), EC 1.17.4.1
   GDP + Reduced thioredoxin => DGDP + H2O + Oxidized thioredoxin  (cytosol)
   Genes: trxA or ROTMU0001_RS04265 or nrdI

30. Deoxyguanylate kinase (dGMP:ATP), EC 2.7.4.12, 2.7.4.13, 2.7.4.8
   ATP + DGMP <=> ADP + DGDP  (cytosol)

31. Nucleoside-diphosphate kinase (ATP:dGDP), EC 2.7.4.6
   ATP + DGDP <=> ADP + DGTP  (cytosol)

32. Nucleoside triphosphate pyrophosphorylase (dgtp), EC 3.6.1.-, 3.6.1.19, 3.6.1.9
   DGTP + H2O => DGMP + H+ + Diphosphate  (cytosol)
   Genes: ROTMU0001_RS05135 or ROTMU0001_RS07190

33. Ribonucleoside triphosphate reductase  ATP, EC 1.17.4.2
   ATP + Reduced thioredoxin => DATP + H2O + Oxidized thioredoxin  (cytosol)
   Genes: ROTMU0001_RS04265

34. Ribonucleoside triphosphate reductase  GTP, EC 1.17.4.2
   GTP + Reduced thioredoxin => DGTP + H2O + Oxidized thioredoxin  (cytosol)
   Genes: ROTMU0001_RS04265

35. ATP maintenance requirement, EC 3.6.1.15, 3.6.1.3, 3.6.1.5, 3.6.1.8, 3.6.3.1, 3.6.3.10, 3.6.3.11, 3.6.3.12, 3.6.3.14, 3.6.3.15, 3.6.3.16, 3.6.3.17, 3.6.3.18, 3.6.3.19, 3.6.3.2, 3.6.3.20, 3.6.3.21, 3.6.3.22, 3.6.3.23, 3.6.3.24, 3.6.3.25, 3.6.3.26, 3.6.3.27, 3.6.3.28, 3.6.3.29, 3.6.3.3, 3.6.3.30, 3.6.3.31, 3.6.3.32, 3.6.3.33, 3.6.3.34, 3.6.3.35, 3.6.3.36, 3.6.3.37, 3.6.3.38, 3.6.3.39, 3.6.3.4, 3.6.3.40, 3.6.3.41, 3.6.3.42, 3.6.3.43, 3.6.3.44, 3.6.3.46, 3.6.3.47, 3.6.3.48, 3.6.3.49, 3.6.3.5, 3.6.3.50, 3.6.3.51, 3.6.3.52, 3.6.3.53, 3.6.3.54, 3.6.3.6, 3.6.3.7, 3.6.3.8, 3.6.3.9, 3.6.4.1, 3.6.4.10, 3.6.4.11, 3.6.4.12, 3.6.4.13, 3.6.4.2, 3.6.4.3, 3.6.4.4, 3.6.4.5, 3.6.4.6, 3.6.4.7, 3.6.4.8, 3.6.4.9
   ATP + H2O => ADP + H+ + Phosphate  (cytosol)
   Genes: rsgA or rsgA or dnaK

Genes: ROTMU0001_RS04705, ROTMU0001_RS02035, purB, ROTMU0001_RS08290, purH, WP_005508977.1, purF, guaA, rsgA, ROTMU0001_RS05135, ROTMU0001_RS07190, ROTMU0001_RS01870, purD, ROTMU0001_RS03855, trxA, ROTMU0001_RS04265, nrdI, dnaK, guaB